Schematic diagram illustrating the proposed reaction point at which AC blocks the Wnt/Beta-catenin pathway in colon cancer cells
Atractylochromene Is a Repressor of Wnt/β-Catenin Signaling in Colon Cancer Cells. Ah-Ram Shim, et al. Biomol Ther (Seoul). 2015 Jan;23(1):26-30. PMC4286746, F5

Schematic diagram illustrating the proposed reaction point at which AC blocks the Wnt/β-catenin pathway in colon cancer cells.

Candidate Homo sapiens genes, from OCR of the figure and alias matching: CTNNB1, EP300, OPN1LW
